Equation: 6-deoxy-6-sulfo-D-gluconate = 2-dehydro-3,6-dideoxy-6-sulfo-D-gluconate + H2O
Participants:
- 6-deoxy-6-sulfo-D-gluconate [6-deoxy-6-sulfo-D-gluconate(2−)]: CHEBI:88093; formula C6H10O9S, charge -2; SMILES O=C([O-])[C@H](O)[C@@H](O)[C@H](O)[C@H](O)CS(=O)(=O)[O-]
- 2-dehydro-3,6-dideoxy-6-sulfo-D-gluconate [2-dehydro-3,6-dideoxy-6-sulfo-D-gluconate(2−)]: CHEBI:88094; formula C6H8O8S, charge -2; SMILES O=C([O-])C(=O)C[C@H](O)[C@H](O)CS(=O)(=O)[O-]
- H2O [water]: CHEBI:15377; formula H2O, charge 0; SMILES O
Reaction SMILES (left to right): O=C([O-])[C@H](O)[C@@H](O)[C@H](O)[C@H](O)CS(=O)(=O)[O-]>>O=C([O-])C(=O)C[C@H](O)[C@H](O)CS(=O)(=O)[O-].[H]O[H]
Status: approved, chemically balanced.

Enzymes curated in Swiss-Prot (1 proteins, 1 organisms):
- Pseudomonas putida (Arthrobacter siderocapsulatus): PpSQ1_00400 (P0DOV7; experimental; PMID:26195800)

Literature: PMID:26195800

Enzyme classification: EC 4.2.1.162, 6-deoxy-6-sulfo-D-gluconate dehydratase
Cross-references: MetaCyc RXN-17097; KEGG R11214
Rhea entry RHEA:47912.
